# CadR regulon

Organism: Corynebacterium jeikeium K411
Source: RegPrecise 3
Regulator type: Transcription factor
Regulation mode: repressor
Size: 2 genes in 1 operons
Method: comparative genomics reconstruction; positions are relative to the first gene's start codon

Regulated operons:
Operon cadR-cadA
  Sites: TTCAGCGCATTTTGAA at -46 (score 4.8); TTCAGCACACGATGTA at -27 (score 5.5); TTCAGCACATGCTGAC at -8 (score 6)
  cadR (jk1437): Predicted cadmium resistance transcriptional regulator CdrR, ArsR family
  cadA (jk1438): Predicted cadmium-transporting ATPase

Biological process: Cadmium resistance
Effector: Cadmium, ion (Cd2+)
Regulator family: ArsR
Regulator locus tag: jk1437
Regulog: CadR - Corynebacteriaceae
